4-methyl-3-ketoadipyl-CoA (cpd22837) in ModelSEED biochemistry

formula C28H39N7O20P3S, charge -5, mass 923.0; SMILES CC(CC(=O)[O-])C(=O)CC(=O)SCCNC(=O)CCNC(=O)[C@H](O)C(C)(C)COP(=O)([O-])OP(=O)([O-])OC[C@H]1O[C@@H](n2cnc3c(N)ncnc32)[C@H](O)[C@@H]1OP(=O)([O-])[O-]; InChIKey OWLTYHQJECVUBE-RXHYMOQPSA-I

Synonyms: 4-methyl-3-oxoadipyl-CoA; 4-methyl-beta-ketoadipyl-CoA

MetaCyc CPD-10832

Formed in:
- Succinyl-CoA + 4-Methyl-3-oxoadipate <=> Succinate + 4-methyl-3-ketoadipyl-CoA (rxn20844, EC 2.8.3.6)
- Acetyl-CoA + (2S)-Methylsuccinyl-CoA <=> CoA + 4-methyl-3-ketoadipyl-CoA (rxn20845, EC 2.3.1.174)